Glycolysis in Sceloporus undulatus (Eastern fence lizard) (Stellio undulatus)

Class: Carbohydrate degradation

Sub-pathway: pyruvate from D-glyceraldehyde 3-phosphate
Step 4 of 5: Alpha-enolase, UniProt Q9W7L2, EC 4.2.1.11
  (2R)-2-phosphoglycerate <=> phosphoenolpyruvate + H2O [RHEA:10164]
  Cofactors: Mg(2+)
  Location: Cytoplasm
  Function: Enolase that catalyzes the conversion of 2-phosphoglycerate to phosphoenolpyruvate in glycolysis and the reverse reaction in gluconeogenesis.
